Reaction: angiotensin I + H2O = His-Leu-Val-IIe-His-Asn + angiotensin II
Not balanced or not checked.
Compounds:
- angiotensin I (MNXM10710; chebi:147350), C62H89N17O14, charge 0, SMILES CC[C@H](C)[C@H](NC(=O)[C@H](CC1=CC=C(O)C=C1)NC(=O)[C@@H](NC(=O)[C@H](CCCNC(N)=[NH2+])NC(=O)[C@@H]([NH3+])CC(=O)[O-])C(C)C)C(=O)N[C@@H](CC1=CN=CN1)C(=O)N1CCC[C@H]1C(=O)N[C@@H](CC1=CC=CC=C1)C(=O)N[C@@H](CC1=CNC=N1)C(=O)N[C@@H](CC(C)C)C(=O)[O-]
- H2O (WATER; mnx:WATER), H2O, charge 0, SMILES [H]O[H]
- His-Leu-Val-IIe-His-Asn (MNXM167918; sabiorkM:27189)
- angiotensin II (MNXM3036; chebi:58506), C50H71N13O12, charge 0, SMILES CC[C@H](C)[C@H](NC(=O)[C@H](CC1=CC=C(O)C=C1)NC(=O)[C@@H](NC(=O)[C@H](CCCNC(N)=[NH2+])NC(=O)[C@@H]([NH3+])CC(=O)[O-])C(C)C)C(=O)N[C@@H](CC1=CN=CN1)C(=O)N1CCC[C@H]1C(=O)N[C@@H](CC1=CC=CC=C1)C(=O)[O-]

The same reaction in each source database:
- SABIO-RK: H2O + Angiotensin I = Angiotensin II + His-Leu-Val-IIe-His-Asn

Names: chymase
EC numbers: 3.4.21.39 (chymase)
Source identifiers: SABIO-RK 11925
MetaNetX MNXR130920
